Regulon: ArgR regulon
Species: Ruminococcus lactaris ATCC 29176
Database: RegPrecise 3
Biological process: Arginine biosynthesis
Effector: Arginine
Regulator family: ArgR
Regulator locus tag: RUMLAC_00505
Regulog: ArgR - Clostridia-3
Regulator type: Transcription factor
Regulation mode: repressor (activator)
Size: 8 genes in 3 operons
Method: comparative genomics reconstruction; positions are relative to the first gene's start codon

Regulated operons:
Operon argC-GNAT-argJ-argB-argD
  Site: ATGTATTATTATGCAA at -200 (score 5.4)
  argC (RUMLAC_00579): N-acetyl-gamma-glutamyl-phosphate reductase (EC 1.2.1.38)
  GNAT (RUMLAC_00580): Acetyltransferase, GNAT family (EC 2.3.1.-)
  argJ (RUMLAC_00581): Glutamate N-acetyltransferase (EC 2.3.1.35) / N-acetylglutamate synthase (EC 2.3.1.1)
  argB (RUMLAC_00582): Acetylglutamate kinase (EC 2.7.2.8)
  argD (RUMLAC_00583): Acetylornithine aminotransferase (EC 2.6.1.11)
Operon carA-carB
  Site: CTTTATAATTATACAT at -142 (score 5.2)
  carA (RUMLAC_01975): Carbamoyl-phosphate synthase small chain (EC 6.3.5.5)
  carB (RUMLAC_01976): Carbamoyl-phosphate synthase large chain (EC 6.3.5.5)
Operon argG
  Sites: TTGTATTTTTATGCAT at -204 (score 5.2); ATGCATATATTTGCAT at -194 (score 4.8); TTGCATAATTATAAAA at -142 (score 5.4)
  argG (RUMLAC_00572): Argininosuccinate synthase (EC 6.3.4.5)
